PTGES3: pathway-derived functional interactions
Reactome functional interaction network. Organism: Homo sapiens.

PTGES3 acts on [catalysis, same complex, shared input] ESR1.
PTGES3 is acted on by [activation] ACTR10, ACTR1A, CAPZA1, CAPZA2, CAPZA3, CAPZB, DCTN1, DCTN2, DCTN3, DCTN4, DCTN5, DCTN6, DYNC1H1, DYNC1I1, DYNC1I2, DYNC1LI1, DYNC1LI2, DYNLL1, DYNLL2, IL2, PIF1, UBE3A.
PTGES3 is acted on by [catalysis] MAPK1, MAPK3.
PTGES3 is functionally linked, without direction, to [same complex, shared input] AKT1, AR, DKC1, FKBP4, FKBP5, HNRNPC, HSF1, HSP90AA1, HSP90AB1, HUS1, MTOR, NCL, NR3C1, NR3C2, PGR, PINX1, RAD1, RAD9A, RPS6KB1, SMG5, SMG6, TERT.
PTGES3 is functionally linked, without direction, to [same complex] AHR, AIP, ESR2, HDAC6, PPID, VCP.
PTGES3 is functionally linked, without direction, to [shared input] HSPA1B, HSPA8, STIP1.
PTGES3 is inhibited by (-) [inhibition] CDKN1B, IFNG, IRF1.